threonine 3-dehydrogenase
KEGG ortholog K00060
Symbol: tdh
EC: 1.1.1.103

Reactions catalysed
  L-Threonine + NAD+ <=> L-2-Amino-3-oxobutanoic acid + NADH + H+ (R01465)

Pathways
  Glycine, serine and threonine metabolism (map00260)
  Metabolic pathways (map01100)

Functional classification
  Enzymes > 1. Oxidoreductases > 1.1  Acting on the CH-OH group of donors > 1.1.1  With NAD+ or NADP+ as acceptor > 1.1.1.103  L-threonine 3-dehydrogenase

Genes in model organisms
  Escherichia coli K-12 MG1655: tdh
  Bacillus subtilis subsp. subtilis 168: tdh

Cross-references
  COG: COG1063
  GO: 0008743

References
  Epperly BR and Dekker EE. L-threonine dehydrogenase from Escherichia coli. Identification of an active site cysteine residue and metal ion studies. J Biol Chem 266:6086-92 (1991) PMID:2007567
